(20S)-ginsenoside Rh2 (cpd40821) in ModelSEED biochemistry

formula C36H62O8, charge 0; SMILES CC(C)=CCCC(C)(O)[C@H]1CC[C@]2(C)[C@@H]1[C@H](O)C[C@@H]1[C@@]3(C)CC[C@H](O[C@@H]4O[C@H](CO)[C@@H](O)[C@H](O)[C@H]4O)C(C)(C)[C@@H]3CC[C@]12C; InChIKey CKUVNOCSBYYHIS-IRFFNABBSA-N

Synonyms: 3beta-(beta-D-glucopyranosyloxy)dammar-24-ene-3beta,20beta-diol

ChEBI 77147

Formed in:
- UDP-glucose + (20S)-protopanaxadiol <=> UDP + H+ + (20S)-ginsenoside Rh2 (rxn54387)
- H2O + 20(S)-ginsenoside Rg3 => D-Glucose + (20S)-ginsenoside Rh2 (rxn54602)
Consumed in:
- UDP-glucose + (20S)-ginsenoside Rh2 <=> UDP + H+ + (20S)-ginsenoside F2 (rxn54385)
- UDP-glucose + (20S)-ginsenoside Rh2 <=> UDP + H+ + 20(S)-ginsenoside Rg3 (rxn54388)